SMAP
Organism: Homo sapiens
Identifier: O00193
Protein name: Small acidic protein

Regulation collected from pathway and interaction resources:
1. MYC (Myc proto-oncogene protein) regulates transcription of SMAP [HTRIdb; PMID 18414489]
2. hsa-miR-145 targets the mRNA of SMAP [miRecords; PMID 19915607]
3. Binding partners, no direction known: A2M [HPRD, Lit-BM-17, SPIKE; PMID 16169070, 21900206, 17145710]

Intercellular roles and location: intracellular